Reaction: Periplasmic lipopolysaccharide group O:51 with a very long O antigen polysaccharide [side 1] = Periplasmic lipopolysaccharide group O:51 with a very long O antigen polysaccharide [side 2]
Mass and charge balanced. Transport between compartments.
Compounds:
- Periplasmic lipopolysaccharide group O:51 with a very long O antigen polysaccharide (MNXM1092155; biggM:LPS51_VL)

The same reaction in each source database:
- BiGG: Periplasmic lipopolysaccharide group O:51 with a very long O antigen polysaccharide [model boundary] = Periplasmic lipopolysaccharide group O:51 with a very long O antigen polysaccharide [extracellular]
- BiGG: Periplasmic lipopolysaccharide group O:51 with a very long O antigen polysaccharide [extracellular] = Periplasmic lipopolysaccharide group O:51 with a very long O antigen polysaccharide [periplasm]

Names: Lipopolysaccharide with a very long O-antigenconsisting of 15 repeat unitsgroup O:51 export; Lipopolysaccharide with very long O-antigen consisting of 100 repeat units group O:51 lpt translocase via ATP binding cassette

Source identifiers: BiGG EX_LPS51_VL_e, BiGG LPS51TVL
MetaNetX MNXR156541
